Reaction: 2-Hydroxy-carboxylates (MNXM480286) + glutathione (MNXM490899) = 2-hydroxyacyl-glutathiones (MNXM480297) + H2O (WATER)
Not balanced or not checked.
Compounds:
- 2-Hydroxy-carboxylates (MNXM480286; seedM:cpd21876), C2H2O3*, charge -1, SMILES [*]C(O)C(=O)[O-]
- glutathione (MNXM490899; chebi:57925), C10H16N3O6S, charge -1, SMILES [NH3+][C@@H](CCC(=O)N[C@@H](CS)C(=O)NCC(=O)[O-])C(=O)[O-]
- 2-hydroxyacyl-glutathiones (MNXM480297; seedM:cpd21914), C12H17N3O8S*, charge -1, SMILES [*]C(O)C(=O)SC[C@H](NC(=O)CC[C@H]([NH3+])C(=O)[O-])C(=O)NCC(=O)[O-]
- H2O (WATER; mnx:WATER), H2O, charge 0, SMILES [H]O[H]

The same reaction in each source database:
- ModelSEED: H2O + 2-hydroxyacyl-glutathiones = GSH + H+ + 2-Hydroxy-carboxylates

Names: S-(2-hydroxyacyl)glutathione hydrolase; RXN-7919.c; S-2-hydroxylacylglutathione hydrolase; acetoacetylglutathione hydrolase; glyoxalase II; hydroxyacylglutathione hydrolase; RXN-7919.d
EC numbers: 3.1.2.6 (hydroxyacylglutathione hydrolase)
Source identifiers: ModelSEED rxn24519, ModelSEED rxn38442
MetaNetX MNXR177036
